Pathway: ethanol degradation
Organism: Saccharomyces cerevisiae (strain ATCC 204508 / S288c) (Baker's yeast)

Class: Alcohol metabolism

Sub-pathway: acetate from ethanol
Step 2 of 2: Aldehyde dehydrogenase 5, mitochondrial, gene ALD5 (YER073W), UniProt P40047, EC 1.2.1.4
  an aldehyde + NADP(+) + H2O => a carboxylate + NADPH + 2 H(+) [RHEA:11888] PMID:9473035
  acetaldehyde + NADP(+) + H2O => acetate + NADPH + 2 H(+) [RHEA:25298] PMID:9473035
  propanal + NADP(+) + H2O => propanoate + NADPH + 2 H(+) [RHEA:27918] PMID:9473035
  Regulation: The activity increases in the presence of K(+) ions: 15-fold with NADP and 40-fold with NAD, respectively.
  Location: Mitochondrion matrix
  Evidence for the pathway: curator inference
Step 2 of 2: Magnesium-activated aldehyde dehydrogenase, cytosolic, gene ALD6 (YPL061W), UniProt P54115, EC 1.2.1.4
  an aldehyde + NADP(+) + H2O => a carboxylate + NADPH + 2 H(+) [RHEA:11888] PMID:9473035
  acetaldehyde + NADP(+) + H2O => acetate + NADPH + 2 H(+) [RHEA:25298] PMID:9473035
  propanal + NADP(+) + H2O => propanoate + NADPH + 2 H(+) [RHEA:27918] PMID:9473035
  Regulation: The activity is stimulated two- to fourfold by divalent cations but is unaffected by K(+) ions.
  Location: Cytoplasm
  Function: Cytosolic aldehyde dehydrogenase which utilizes NADP(+) as the preferred coenzyme. Performs the conversion of acetaldehyde to acetate.
  Evidence for the pathway: experimental (PMID:9473035)
